CDR2: innate immunity interactions
Curated in InnateDB. Organism: Homo sapiens.

- CDR2 interacts with Myc (physical association). pull down, PMID 10465786
- MYC interacts with CDR2 (physical association). two hybrid, PMID 10465786; affinity chromatography technology, PMID 20383333; affinity chromatography technology, PMID 10465786
- TRIM23 interacts with CDR2 (physical association). two hybrid, PMID 25416956